Reaction: beta-D-fructose 6-phosphate + H(+) + dADP = beta-D-fructose + dATP
Mass and charge balanced.
Compounds:
- beta-D-fructose 6-phosphate (MNXM1107898; chebi:57634), C6H11O9P, charge -2, SMILES O=P([O-])([O-])OC[C@H]1O[C@](O)(CO)[C@@H](O)[C@@H]1O
- H(+) (MNXM1; mnx:PROTON), H, charge 1, SMILES [H+]
- dADP (MNXM735047; chebi:57667), C10H12N5O9P2, charge -3, SMILES NC1=NC=NC2=C1N=CN2[C@H]1C[C@H](O)[C@@H](COP(=O)([O-])OP(=O)([O-])[O-])O1
- beta-D-fructose (MNXM1364098; chebi:28645), C6H12O6, charge 0, SMILES OC[C@H]1O[C@](O)(CO)[C@@H](O)[C@@H]1O
- dATP (MNXM286; chebi:61404), C10H12N5O12P3, charge -4, SMILES NC1=NC=NC2=C1N=CN2[C@H]1C[C@H](O)[C@@H](COP(=O)([O-])OP(=O)([O-])OP(=O)([O-])[O-])O1

The same reaction in each source database:
- BiGG: DADP C10H12N5O9P2 + D-Fructose 6-phosphate + H+ = DATP C10H12N5O12P3 + D-Fructose

Names: Glycolysis / Glyconeogenesis; hexokinase
EC numbers: 2.7.1.1 (hexokinase)
Source identifiers: BiGG r0358
MetaNetX MNXR105327
